Nanomaterials for driving neutrophil repolarization toward the N1 phenotype, degrading ENTs and modulating neutrophil infiltration
Targeting circulating tumor cell‒neutrophil interactions: nanoengineered strategies for inhibiting cancer metastasis. Yong Su, et al. J Nanobiotechnology. 2025;23(NA). PMC12175327, F4

Nanomaterials for driving neutrophil repolarization toward the N1 phenotype, degrading ENTs and modulating neutrophil infiltration. A NETs degradation inhibits tumor metastasis. mP-DNase/PTX releases DNase I in the tumor microenvironment to degrade NETs, inhibiting hepatic and pulmonary metastases. AuPB@mPDA-DNase I (AMD) uses NIR-II laser irradiation to control DNase I release, suppressing colorectal cancer liver metastasis through photothermal therapy and NETs degradation. B Salmonella establishes intratumoral colonization and promotes neutrophil infiltration into the tumor microenvironment. Subsequently, manganese oxide nanoparticles release Mn2⁺ ions, activating the STING pathway to induce type I interferon expression (e.g., IFN-β). This signaling cascade reprograms TANs from protumorigenic N2 phenotypes to antitumor N1 phenotypes. C, D Nanotherapeutics influence neutrophils recruitment into the tumor microenvironment. C Neutrosomes (L) adsorbs tumor-secreted cytokines, reducing neutrophil migration to tumor sites. D BC nanotherapeutics bind to L-selectin on neutrophils, inhibiting LTB4 release and neutrophil functions and decreasing neutrophil recruitment to tumors. Created in BioRender. Su, Y. (2025). https://BioRender.com/h54e244 (accessed on 23 March 2025)

Candidate Homo sapiens genes, from OCR of the figure and alias matching: MMP9, NPS, CGAS, COIL, IRF3, LTB
